MNXR205142: reaction in the MetaNetX namespace

Reaction: S-adenosyl-L-homocysteine + Pe-Nme-Ld-Pool = S-adenosyl-L-methionine + 1,2-distearoylphosphatidylethanolamine
Not balanced or not checked.
Compounds:
- S-adenosyl-L-homocysteine (MNXM1102167; chebi:57856), C14H20N6O5S, charge 0, SMILES NC1=NC=NC2=C1N=CN2[C@@H]1O[C@H](CSCC[C@H]([NH3+])C(=O)[O-])[C@@H](O)[C@H]1O
- Pe-Nme-Ld-Pool (MNXM1563819; vmhM:M02686), C8H14NO8P*2, charge 0, SMILES [*]C(=O)OCC(COP(=O)(O)OCCNC)OC([*])=O
- S-adenosyl-L-methionine (MNXM1363767; chebi:59789), C15H23N6O5S, charge 1, SMILES C[S+](CC[C@H]([NH3+])C(=O)[O-])C[C@H]1O[C@@H](N2C=NC3=C2N=CN=C3N)[C@H](O)[C@@H]1O
- 1,2-distearoylphosphatidylethanolamine (MNXM733922; chebi:47764), C41H82NO8P, charge 0, SMILES CCCCCCCCCCCCCCCCCC(=O)OCC(COP(=O)(O)OCCN)OC(=O)CCCCCCCCCCCCCCCCC

The same reaction in each source database:
- VMH HMR_0653: S-Adenosyl-L-methionine + phosphatidylethanolamine => 2 h + S-Adenosyl-L-homocysteine + Pe-Nme-Ld-Pool
